MNXR184652: reaction in the MetaNetX namespace

Reaction: Reduced flavin + O2 + (+)-7-epi-12-oxojasmonoyl-L-isoleucine = Flavin + (+)-7-epi-12-hydroxy-12-oxojasmonoyl-L-isoleucine + H2O
Not balanced or not checked.
Compounds:
- Reduced flavin (MNXM728242; seedM:cpd21035), C12H11N4O2*, charge 0, SMILES [*]N1C2=CC(C)=C(C)C=C2NC2C(=O)NC(=O)N=C21
- O2 (MNXM735438; chebi:15379), O2, charge 0, SMILES O=O
- (+)-7-epi-12-oxojasmonoyl-L-isoleucine (MNXM818386; metacycM:CPD-19811), C18H26NO5, charge -1, SMILES CC[C@H](C)[C@H](NC(=O)C[C@H]1CCC(=O)[C@H]1C/C=C\CC=O)C(=O)[O-]
- Flavin (MNXM729101; seedM:cpd11630), C12H9N4O2*, charge 0, SMILES [*]N1C2=CC(C)=C(C)C=C2N=C2C(=O)NC(=O)N=C21
- (+)-7-epi-12-hydroxy-12-oxojasmonoyl-L-isoleucine (MNXM818387; metacycM:CPD-19812), C18H25NO6, charge -2, SMILES CC[C@H](C)[C@H](NC(=O)C[C@H]1CCC(=O)[C@H]1C/C=C\CC(=O)[O-])C(=O)[O-]
- H2O (WATER; mnx:WATER), H2O, charge 0, SMILES [H]O[H]

The same reaction in each source database:
- ModelSEED rxn42509: O2 + Reduced flavin + (+)-7-epi-12-oxojasmonoyl-L-isoleucine = H2O + 2 H+ + Flavin + (+)-7-epi-12-hydroxy-12-oxojasmonoyl-L-isoleucine
